Reaction: hexadecanoyl-CoA (MNXM1106160) + 1,2-Diacyl-sn-glycerol (1-(11Z)-octadecenoyl,2-(9Z)-octadecenoyl, 18:1(11Z)/18:1(9Z)) (MNXM145566) = CoA (MNXM727276) + Triacylglycerol (18:1(11Z)/18:1(9Z)/16:0) (MNXM728758)
Not balanced or not checked.
Compounds:
- hexadecanoyl-CoA (MNXM1106160; chebi:57379), C37H62N7O17P3S, charge -4, SMILES CCCCCCCCCCCCCCCC(=O)SCCNC(=O)CCNC(=O)[C@H](O)C(C)(C)COP(=O)([O-])OP(=O)([O-])OC[C@H]1O[C@@H](N2C=NC3=C2N=CN=C3N)[C@H](O)[C@@H]1OP(=O)([O-])[O-]
- 1,2-Diacyl-sn-glycerol (1-(11Z)-octadecenoyl,2-(9Z)-octadecenoyl, 18:1(11Z)/18:1(9Z)) (MNXM145566; biggM:12dgr18111Z1819Z)
- CoA (MNXM727276; chebi:57287), C21H32N7O16P3S, charge -4, SMILES CC(C)(COP(=O)([O-])OP(=O)([O-])OC[C@H]1O[C@@H](N2C=NC3=C2N=CN=C3N)[C@H](O)[C@@H]1OP(=O)([O-])[O-])[C@@H](O)C(=O)NCCC(=O)NCCS
- Triacylglycerol (18:1(11Z)/18:1(9Z)/16:0) (MNXM728758; seedM:cpd30587)

The same reaction in each source database:
- ModelSEED: Palmitoyl-CoA + 1,2-Diacyl-sn-glycerol (1-(11Z)-octadecenoyl,2-(9Z)-octadecenoyl, 18:1(11Z)/18:1(9Z)) = CoA + Triacylglycerol (18:1(11Z)/18:1(9Z)/16:0)

Names: acyl-CoA: diacylglycerol acyltransferase (16:0); R_ACOADAGAT18111Z1819Z160

Source identifiers: ModelSEED rxn34823
MetaNetX MNXR180720
